3-hydroxyacyl-[acyl-carrier-protein] dehydratase FabZ (EC 4.2.1.59): catalytic mechanism

FabZ is the primary dehydratase involved in fatty-acid elongation in type II fatty acid biosynthesis (FAS). Involved in unsaturated fatty acids biosynthesis. Catalyses the dehydration of short chain beta-hydroxyacyl-ACPs and long chain saturated and unsaturated beta-hydroxyacyl-ACPs.
Reference protein: 3-hydroxyacyl-[acyl-carrier-protein] dehydratase FabZ, fabZ (Q9HXY7) of Pseudomonas aeruginosa (strain ATCC 15692 / DSM 22644 / CIP 104116 / JCM 14847 / LMG 12228 / 1C / PRS 101 / PAO1)
Reaction: O-[S-(3R)-3-hydroxyacylpantetheine-4'-phosphoryl]serine(1-) residue (CHEBI:78827) => water (CHEBI:15377) + O-[S-(2E)-2-enoylpantetheine-4'-phosphoryl]-L-serine(1-) residue (CHEBI:78784)

Catalytic residues:
- Glu63 (Glu63 in PDB 1u1z chain B, CATH 3.10.129.10): proton acceptor, proton donor
- His49 (His49 in PDB 1u1z chain A, CATH 3.10.129.10): proton acceptor, proton donor
- Ile55 (Ile55 in PDB 1u1z chain A, CATH 3.10.129.10), main-C: electrostatic stabiliser
- Gly58 (Gly58 in PDB 1u1z chain A, CATH 3.10.129.10), main-N: electrostatic stabiliser
- Val59 (Val59 in PDB 1u1z chain A, CATH 3.10.129.10), main-N: electrostatic stabiliser, ground state destabiliser

Mechanism proposal 1 (rating 3 of 3): The two base hypothesis for the dehydration reaction proceeds as follows: His49 deprotonates the substrate, initiating double bond rearrangement and the formation of an oxyanion. The oxyanion collapses, initiating double bond rearrangement and the elimination of water with concomitant deprotonation of Glu63B.
Step 1. His49 abstracts a proton from the ACP substrate forming an oxyanion intermediate.
Step 2. The oxyanion intermediate collapses, deprotonating Glu63 to form the trans-product.
Step 3. Glu63B deprotonates His49 in an inferred return step.
Chemical components: inferred reaction step, native state of enzyme regenerated, unimolecular elimination by the conjugate base, dehydration, intermediate formation, proton transfer
References: The Structure of (3R)-Hydroxyacyl-Acyl Carrier Protein Dehydratase (FabZ) fromPseudomonas aeruginosa (PMID:15371447); Structural Insights into the Mechanism and Inhibition of the β-Hydroxydecanoyl-Acyl Carrier Protein Dehydratase from Pseudomonas aeruginosa (PMID:23174186); doi:10.1074/jbc.271.44.27795; Structural basis for catalytic and inhibitory mechanisms of beta-hydroxyacyl-acyl carrier protein dehydratase (FabZ). (PMID:18093984)
